Whole exome sequencing identifies MRVI1 as a susceptibility gene for moyamoya syndrome in neurofibromatosis type 1
Whole exome sequencing identifies MRVI1 as a susceptibility gene for moyamoya syndrome in neurofibromatosis type 1. Claudia Santoro, et al. PLoS One. 2018;13(7):e0200446. PMC6042724, Fig 3

Functional interaction networks obtained from human gene list (A) showing MRVI1 interaction with ITPR1, and from murine gene list (B) highlighting MRVI1 interaction with Prkg1. (C) MRVI1, ITPR1 and PRKG1 are indirectly associated with GUCY1A3 and NF1, as well as with other members of Ras/MAPK signaling pathway. Colored lines indicate known interactions from curated databases (blue), experimentally determined interactions (magenta) and text mining (green). All genes not showing interactions were omitted.

Possible Homo sapiens genes, matched automatically to the figure's text: ENG, MTDH, TGFBR1, RGS2, NF1, HRAS, TRPC4, SFN
